A compound

[Properties]
- Formula: C26H39N7O17P3SR

[Reactions]
- trans-2,3-Dehydroacyl-CoA + NADP+ <=> this compound + NADPH + H+ (R04319, EC 1.3.1.34)
- (3E)-3-Enoyl-CoA + NADP+ <=> this compound + NADPH + H+ (R12629, EC 1.3.1.124)

The compound described above: (2E,4E)-2,4-Dienoyl-CoA
KEGG compound C04512
Also called: trans,trans-2,3,4,5-Tetradehydroacyl-CoA

[Comment]
- Generic compound in reaction hierarchy

[Cross-references]
- PubChem: 7126
